The Putative Essential Component of the MusEFGKI ABC Transporter, MusI (MusI) Family (TC 9.B.28)

Transporter Classification Database family. Class 9: Incompletely Characterized Transport Systems; subclass 9.B: Putative transport proteins. Superfamily: Putative MusI Hydrolase (MusI) Superfamily. 54 transport systems.

9.B.28.1.1  MusI of 115 aas and 5 TMSs in a 1 + 2 + 2 arrangement. Mus I has been reported to be an essential consitutent of an ABC-type maltose transporter, MusEFGKI (Henrich et al. 2013).
Example: MusI of Corynebacterium glutamicum [Actinobacteria]
Substrates: maltose
Protein: Q6M306 - Putative membrane protein - Corynebacterium glutamicum (strain ATCC 13032 / DSM 20300 / JCM 1318 / LMG 3730 / NCIMB 10025) - 5 TMS

9.B.28.1.2  MusI homologue of 203 aas and 5 TMSs.
Example: MusI homologue of Clostridium phytofermentans [Firmicutes]
Substrates: maltose
Protein: A9KQL1 - Putative uncharacterized protein - Clostridium phytofermentans (strain ATCC 700394 / DSM 18823 / ISDg) - 5 TMS

9.B.28.1.3  MusI homologue of 201 aas and 5 TMSs. This protein is encoded within an operon encoding all constituents of a maltose-like ABC transporter except the ATPase (C). The operon also encodes a putative arabinosidase, suggesting that the substrate of this transporter may be arabinose.
Example: MusI homologue of Bifidobacterium longum [Actinobacteria]
Substrates: maltose, arabinose
Protein: E4R229 - Hypothetical integral Membrane protein - Bifidobacterium longum subsp. longum (strain BBMN68) - 5 TMS

9.B.28.1.4  MusI homologue of 216 aas and 5 TMSs
Example: MusI homologue of Streptococcus equi [Firmictues]
Substrates: maltose
Protein: C0MF43 - Putative membrane protein - Streptococcus equi subsp. zooepidemicus (strain H70) - 5 TMS

9.B.28.1.5  MusI homologue, YesL, of 207 aas and 5 TMSs
Example: YesL of Bacillus subtilis [Firmicutes]
Substrates: maltose
Protein: G4PA66 - YesL - Bacillus subtilis subsp. subtilis str. RO-NN-1 - 5 TMS

9.B.28.1.6  MusI homologue of 217 aas and 4 TMSs
Example: MusI homologue of Halosarcina pallida [Euryarchaea]
Substrates: maltose
Protein: M0D1C0 - Uncharacterized protein - Halosarcina pallida JCM 14848 - 4 TMS

9.B.28.1.7  MusI homologue of 236 aas and 4 TMSs
Example: MusI homologue of Haloarcula japonicum [Euryarchaea]
Substrates: maltose
Protein: M0L1T0 - Uncharacterized protein - Haloarcula japonica DSM 6131 - 4 TMS

9.B.28.1.8  MusI homologue of 321 aas and 5 TMSs
Example: MusI homologue of Anaerotruneus colihominis [Firmicutes]
Substrates: maltose
Protein: B0PB52 - Uncharacterized protein - Anaerotruncus colihominis DSM 17241 - 5 TMS

9.B.28.1.9  MusI homologue of 212 aas and 4 TMSs
Example: MusI homologue of Sphaerochaeta pleomorpha [Spirochaetes]
Substrates: maltose
Protein: G8QWD3 - Uncharacterized protein - Sphaerochaeta pleomorpha (strain ATCC BAA-1885 / DSM 22778 / Grapes) - 4 TMS

9.B.28.1.10  MusI homologue of 233 aas and 5 TMSs
Example: MusI homologue of Bifidobacterium thermophilum [Actinobacteria]
Substrates: maltose
Protein: M4RG66 - Drug resistance transporter, EmrB/QacA subfamily protein - Bifidobacterium thermophilum RBL67 - 4 TMS

9.B.28.1.11  MusI homologue of 204 aas and 5 TMSs
Example: MusI homologue of Streptococcus pneumoniae [Firmicutes]
Substrates: maltose
Protein: E0SUV5 - Predicted integral membrane protein - Streptococcus pneumoniae (strain AP200) - 5 TMS

9.B.28.1.12  Uncharacterized protein of 206 aas and 6 TMSs
Example: UP of Streptococcus intermedius [Firmicutes]
Protein: I4DZ88 - Uncharacterized protein - Streptococcus intermedius (strain JTH08) - 5 TMS

9.B.28.1.13  DUF624 domain protein of 197 aas and 5 TMSs.
Example: DUF624 protein of Enterococcus faecalis
Protein: WP_048949602.1 - DUF624 domain-containing protein - Enterococcus faecalis - 5 TMS

9.B.28.1.14  Uncharacterized DUF624 domain protein of 205 aas and 6 TMSs
Example: UP of Ruminococcus flavefaciens
Protein: WP_072948534.1 - DUF624 domain-containing protein - Ruminococcus flavefaciens - 6 TMS

9.B.28.1.15  YesL family protein of 217 aas and 5 TMSs.
Example: YesL protein of Roseburia hominis
Protein: WP_055232216.1 - YesL family protein - Roseburia hominis - 5 TMS

9.B.28.1.16  DUF624 domain-containing protein of 316 aas and 5 TM
Example: DUF624 protein of candidate division Zixibacteria bacterium
Protein: MBM3263814.1 - DUF624 domain-containing protein - candidate division Zixibacteria bacterium - 4 TMS

9.B.28.2.1  MusI homologue of 195 aas and 5 TMSs
Example: MusI homologue of Methanococcoides burtonii [Euryarchaea]
Substrates: maltose
Protein: Q12WK5 - Putative uncharacterized protein - Methanococcoides burtonii (strain DSM 6242 / NBRC 107633 / OCM 468 / ACE-M) - 4 TMS

9.B.28.2.2  MusI homologue of 252 aas and 6 TMSs
Example: MusI homologue of Azospira oryzae (Dechlorosoma suillum) [Proteobacteria]
Substrates: maltose
Protein: G8QPL3 - Putative integral membrane protein - Azospira oryzae (strain ATCC BAA-33 / DSM 13638 / PS) - 6 TMS

9.B.28.2.3  Uncharacterized protein of 226 aas and 6 TMSs
Example: UP of Prosthecochloris aestuarii [Chlorobi]
Protein: B4S4L6 - Uncharacterized protein - Prosthecochloris aestuarii (strain DSM 271 / SK 413) - 6 TMS

9.B.28.2.4  Uncharacterized protein of 220 aas and 6 TMSs.
Example: UP of Pseudomonas saponiphila
Protein: WP_092309726.1 - hypothetical protein - Pseudomonas saponiphila - 6 TMS

9.B.28.2.5  DUF975/UPF6259 Family protein of 211 aas and 4 TMSs.
Example: DUF975 protein of Hyphomicrobium sp.
Protein: WP_072370873.1 - DUF975 domain-containing protein - Hyphomicrobium sp. NDB2Meth4 - 4 TMS

9.B.28.2.6  Uncharacterized DUF975 domain-containing protein of 206 aas and 5 TM
Example: UP of Candidatus Achromatium palustre
Protein: WP_048401697.1 - DUF975 domain-containing protein - Candidatus Achromatium palustre - 5 TMS

9.B.28.2.7  Uncharacterized protein of 245 aas and 4 TMSs in a 2 + 1 + 1 TMS arrangement.
Example: UP of Streptococcus troglodytae
Protein: BAQ24849.1 - uncharacterized protein SRT_15880 - Streptococcus troglodytae - 4 TMS

9.B.28.2.8  Uncharacterized protein of 295 aas and 6 TMSs.
Example: UP of Tenacibaculum sp.
Protein: WP_072555066.1 - hypothetical protein - Tenacibaculum sp. LPB0136 - 6 TMS

9.B.28.2.9  Uncharacterized protein of 295 aas and 5 TMSs.
Example: UP of Candidatus Saccharibacteria bacterium
Protein: AKM80104.1 - hypothetical protein UW38_C0001G0239 - Candidatus Saccharibacteria bacterium GW2011_GWC2_44_17 - 5 TMS

9.B.28.2.10  UP of 303 aas and 6 TMSs with a C-terminal DZR domain.
Example: UP of Candidatus Bathyarchaeota archaeon B26-1
Protein: KYH42687 - KYH42687.1 hypothetical protein AYL31_000170 - Candidatus Bathyarchaeota archaeon B26-1 - 6 TMS

9.B.28.2.12  Uncharacterized protein of 283 aas and 6 TMSs.
Example: UP of Planctomycetes bacterium (anaerobic digester metagenome)
Protein: NLH43334.1 - hypothetical protein GX448_15955 - Planctomycetes bacterium - 6 TMS

9.B.28.3.1  MusI homologue of 223 aas and 6 TMSs
Example: MusI homologue of Enterococcus faecalis [Firmictues]
Substrates: maltose
Protein: F0PA74 - Putative membrane protein - Enterococcus faecalis (strain 62) - 6 TMS

9.B.28.3.2  DUF624 protein of 229 aas and 6 TMSs.
Example: DUF624 protein of Micromonospora narathiwatensis
Protein: WP_091194877.1 - DUF624 domain-containing protein - Micromonospora narathiwatensis - 6 TMS

9.B.28.4.1  
Substrates: maltose

9.B.28.4.2  Uncharacterized protein of 231 aas and 6 TMSs.
Example: UP of Rhodothermus profundi
Protein: WP_072715157.1 - hypothetical protein - Rhodothermus profundi - 6 TMS

9.B.28.4.3  Uncharacterized putative ABC membrane protein of 269 aas and 6 TMSs.
Example: UP of Streptomyces sp. CB01883
Protein: WP_073898356.1 - ABC transporter permease - Streptomyces sp. CB01883 - 6 TMS

9.B.28.5.1  Uncharacterized glycerophosphodiester phosphodiesterase of 598 aas with 7 N-terminal TMSs and a C-terminal hydrophilic domain.
Example: UP of Enterococcus aquimarinus
Protein: WP_084131416.1 - hypothetical protein - Enterococcus aquimarinus - 7 TMS

9.B.28.5.2  Uncharacterized membrane domain of a glycerophosphoryl diester phosphodiesteraseof 271 aas and 6 TMSs.
Example: UP of Streptococcus pyogenes
Protein: EPZ48045.1 - membrane domain of glycerophosphoryl diester phosphodiesterase - Streptococcus pyogenes GA40634 - 6 TMS

9.B.28.5.3  Hydrolase of 670 aas and 6 TMSs
Example: Hydrolase of Porphyromonas crevioricanis
Protein: KGN96360 - KGN96360.1 hydrolase - Porphyromonas crevioricanis - 6 TMS

9.B.28.5.4  Uncharacterized membrane-anchored glycerophosphoryl diester phosphodiesterase (GDPDase), membrane domain of 427 aas and 6 or 7 TMSs in a (1? +) 2 + 2 + 2 TMS arrangement..
Example: UP of Microbacterium sp.
Protein: SIR71075.1 - Membrane-anchored glycerophosphoryl diester phosphodiesterase (GDPDase), membrane domain - Microbacterium sp. RURRCA19A - 7 TMS

9.B.28.5.6  Glycerophosphoryl diester phosphodiesterase membrane domain-containing protein of 450 aas and 6 TMSs.
Example: Phosphodiesterase of Streptomyces olivaceus
Protein: WP_224300395.1 - glycerophosphoryl diester phosphodiesterase membrane domain-containing protein - Streptomyces olivaceus - 6 TMS

9.B.28.5.7  Uncharacterized protein of 372 aas and 6 TMSs
Example: UP of Cryobacterium sp.
Protein: WP_104082812 - WP_104082812.1 hypothetical protein - Cryobacterium sp. Y11 - 7 TMS

9.B.28.5.8  Uncharacterized protein of 308 aas and 6 TMSs
Example: UP of Rossellomorea vietnamensis
Protein: WP_061810311.1 - hypothetical protein - Rossellomorea vietnamensis - 6 TMS

9.B.28.5.9  Uncharacterized protein of 302 aas and 6 TMSs
Example: UP of Euryarchaeota archaeon (soil metagenome)
Protein: TLZ56540.1 - hypothetical protein E6K15_05645 - Euryarchaeota archaeon - 6 TMS

9.B.28.5.10  Uncharacterized protein of 695 aas with 2 N-terminal TMSs, followed by a large hydrophilic domain followed by a transmembrane domain consisting of 8 TMSs in a 2 + 2 + 2 + 2 probable TMS arrangement.
Example: UP of Jiangella ureilytica
Protein: WP_131986018.1 - hypothetical protein - Jiangella ureilytica - 8 TMS

9.B.28.6.1  Uncharacterized protein of 250 aas and 5 TMSs in a 1 + 2 + 2 TMS arrangement.
Example: UP of Myceligenerans xiligouense
Protein: WP_123815917.1 - hypothetical protein - Myceligenerans xiligouense - 5 TMS

9.B.28.6.2  Poxvirus protein I5 of 210 aas and 5 TMSs in a 1 + 2 + 2 TMS arrangement.
Example: Viral protein of Isoptericola chiayiensis
Protein: WP_172151958.1 - Poxvirus protein I5 - Isoptericola chiayiensis - 5 TMS

9.B.28.6.3  DUF624 domain-containing protein of 215 aas and 5 TMSs in a 1 + 2 + 2 TMS arrangement
Example: DUF624 protein of Microbacterium ureisolvens
Protein: WP_220338877.1 - DUF624 domain-containing protein - Microbacterium ureisolvens - 5 TMS

9.B.28.6.4  Uncharacterized protein of 215 aas and 5 TMSs in a 1 + 2 + 2 TMS arrangement.
Example: UP of Streptomyces sp. CS113
Protein: WP_087804322.1 - hypothetical protein - Streptomyces sp. CS113 - 5 TMS

9.B.28.6.5  Uncharacterized protein of 217 aas and 5 TM
Example: UP of Phytomonospora endophytica
Protein: WP_184787222.1 - hypothetical protein - Phytomonospora endophytica - 5 TMS

9.B.28.7.1  Uncharacterized protein of 248 aas and 6 TMSs in a 2 + 2 + 2 TMS arrangement.
Example: UP of Kitasatospora cheerisanensis
Protein: WP_051652737 - WP_051652737.1 hypothetical protein - Kitasatospora cheerisanensis - 6 TMS

9.B.28.7.2  Uncharacterized protein of 295 aas and 6 TMSs in a 2 + 2 + 2 TMS arrangement.
Example: UP of Candidatus Prometheoarchaeum syntrophicum
Protein: WP_147663653 - WP_147663653.1 hypothetical protein - Candidatus Prometheoarchaeum syntrophicum - 6 TMS

9.B.28.7.3  ABC transporter permease subunit of 632 aas and 13 or 14 putative TMSs in a 6 (2 + 2 + 2) + 1 + 1 + 5 or 6 TMS arrangement. The first 6 TMSs are homologous to other members of this subfamily. The last cluster of TMSs at the C-terminus may be homologous to ABC membrane proteins.
Example: Putative ABC membrane subunit of Halopiger djelfimassiliensis
Protein: WP_049922840.1 - ABC transporter permease subunit - Halopiger djelfimassiliensis - 13 TMS

9.B.28.7.4  Uncharacterized protein of 204 aas and 6 TMSs. The encoding gene is adjacent to a cell wall hydrolase/autolysin gene.
Example: UP of Parcubacteria group bacterium
Protein: KKU52627 - KKU52627.1 hypothetical protein UX72_C0003G0008 - Parcubacteria group bacterium GW2011_GWA2_47_10 - 6 TMS

9.B.28.8.1  Uncharacterized protein of 419 aas and 6 TMSs
Example: UP of Archaeoglobus fulgidus
Protein: WP_048095730.1 - hypothetical protein - Archaeoglobus fulgidus - 6 TMS

9.B.28.8.2  Uncharacterized protein of s362 aas and 6 TMSs.
Example: UP of Methanosarcinales archaeon (marine sediment metagenome)
Protein: RLG35444.1 - hypothetical protein DRN80_01915 - Methanosarcinales archaeon - 6 TMS

9.B.28.8.3  Uncharacterized protein of 297 aas and 6 TMSs
Example: UP of Halorubellus salinus
Protein: WP_227134822.1 - hypothetical protein - Halorubellus salinus - 6 TMS

9.B.28.8.4  Uncharacterized protein of 316 aas and 6 TMSs
Example: UP of Candidatus Altiarchaeota archaeon (freshwater sediment metagenome)
Protein: MBN2251018.1 - hypothetical protein JW724_02970 - Candidatus Altiarchaeota archaeon - 6 TMS